BBS1 (Bardet-Biedl syndrome 1)
Signalling relations curated in SPIKE. Organism: Homo sapiens.

Interacts with: ALDOB [PMID 18000879]; EIF3A (Y2H) [PMID 18000879]; EEF1A1 (Y2H) [PMID 18000879]; FHOD1 (Y2H) [PMID 18000879]; EPAS1 (Y2H) [PMID 18000879]; DCTN1 (Y2H) [PMID 18000879]; KRT18 [PMID 18000879]; EXOC7 [PMID 18000879]; HSCB (Y2H) [PMID 18000879]; CALCA (Y2H) [PMID 18000879]